Operon: ebgR
Species: Escherichia coli K-12 MG1655
Database: RegulonDB 14.5
Location: 3221466-3222449, forward strand
Promoter sequences: the transcription start is the capital letter

Genes in order:
1. ebgR (b3075): DNA-binding transcriptional repressor EbgR

Transcription units:
- ebgR, from promoter ebgRp, start -29 from ebgR, sequence aaacgcgctttatttactgaaaacaggtgacccgataagcacttcctctacaatgggggcGcacatcagggaaagtaaaaa. Weak evidence.
